A KEGG ortholog group

## Reactions catalysed
* UDP-glucose + 7-Deoxyloganetate <=> UDP + 7-Deoxyloganate (R10834)

## Pathways
* Monoterpenoid biosynthesis (map00902)
* Biosynthesis of secondary metabolites (map01110)

## Functional classification
* KEGG Orthology (KO) > Brite Hierarchies > Protein families: metabolism > Glycosyltransferases
* Enzymes > 2. Transferases > 2.4  Glycosyltransferases > 2.4.1  Hexosyltransferases > 2.4.1.323  this ortholog
* Glycosyltransferases > Others > Hydrophobic molecule

Name of this ortholog: 7-deoxyloganetic acid glucosyltransferase
KEGG ortholog K21373
Symbol: UGT8, UGT709C2
EC: 2.4.1.323

## Cross-references
* GO: 0102970
* CAZy: GT1

## References
* Asada K et al. A 7-deoxyloganetic acid glucosyltransferase contributes a key step in secologanin biosynthesis in Madagascar periwinkle. Plant Cell 25:4123-34 (2013) doi:10.1105/tpc.113.115154
